sphingosine cholinephosphotransferase
EC 2.7.8.10
Class: Transferases > Transferring phosphorus-containing groups > Transferases for other substituted phosphate groups
Systematic name: CDP-choline:sphingosine cholinephosphotransferase
Also called: CDP-choline-sphingosine cholinephosphotransferase; phosphorylcholine-sphingosine transferase; cytidine diphosphocholine-sphingosine cholinephosphotransferase; sphingosine choline phosphotransferase

Reaction
- CDP-choline + sphingosine = CMP + sphingosyl-phosphocholine

Reactions in KEGG
- CDP-choline + Sphingosine <=> CMP + Sphingosyl-phosphocholine (R01929)

Substrates
- CDP-choline; sphingosine

Products
- CMP; sphingosyl-phosphocholine

Pathways
- Sphingolipid metabolism (map00600)

History
- EC 2.7.8.10 created 1972, modified 1976

References
- Fujino Y et al. Enzymic synthesis of sphingosylphosphorylcholine. Biochem J 109:310-1 (1968) PMID:5679375
